Lin7c (MGI:MGI:1330839)
GO-CAM causal activity model. Organism: Mus musculus.

Annotated activities:
- Lin7c acts causally upstream of or within neurotransmitter secretion (occurs in neuron) [PMID 16186258]
Other statements:
- Lin7c (located in synapse (part of brain)) [PMID 16186258]